Organism: Mus musculus

Ligands in cell-cell communication lists:
1. A0A0G2JF74: listed by OmniPath ligrecextra; stimulation; PMID 8621728, 26124272, 9024699, 11402070, 9128259
2. Serping1 (Plasma protease C1 inhibitor): listed by OmniPath ligrecextra; PMID 14568956

Receptor: Q3U5F6